dhx34 (ZFIN:ZDB-GENE-061207-30)
Organism: Danio rerio
Type: Gene Ontology causal activity model

Annotated activities:
- dhx34 acts causally upstream of or within nuclear-transcribed mRNA catabolic process, nonsense-mediated decay [mutant phenotype: PMID 21227923]
- dhx34 acts causally upstream of or within chordate embryonic development [mutant phenotype: PMID 21227923]